# PUMA:BCL-2 complex
Organism: Rattus norvegicus
Complex Portal accession: CPX-2028
Also called: PUMA:BCL-2; PUMA:BCL2; BCL-2:PUMA; BCL2:PUMA; BBC3:BCL-2; BBC3:BCL2; BCL-2:BBC3
Assembly: Heterodimer

BH3 domain-containing PUMA interacts with and inhibits anti-apoptotic BCL-2. May act to prevent BCL-2 from sequestering BID and other pro-apoptotic molecules.

Gene Ontology: positive regulation of apoptotic process (GO:0043065); PUMA-BCL-2 complex (GO:0097142)

Components:
1. Bcl2 (Apoptosis regulator Bcl-2, UniProt P49950), 1 copy
2. Bbc3 (Bcl-2-binding component 3, UniProt Q80ZG6), 1 copy

Evidence: biological system reconstruction evidence based on orthology evidence used in manual assertion (ECO:0005544)
References: PMID 14634621, PMID 25618543